EC 3.5.99.15: deacetylisoipecoside synthase

Reaction catalysed:
- deacetylisoipecoside + H2O = secologanin + dopamine
Comments:
- The enzyme from the leaves of Alangium lamarckii differs in enantiomeric specificity from EC 3.5.99.16.
- The product is rapidly converted to demethylisoalangiside.
- Formerly EC 4.3.3.3.
Class: Hydrolases (EC 3.-.-.-) > Acting on carbon-nitrogen bonds, other than peptide bonds (EC 3.5.-.-) > In other compounds (EC 3.5.99.-)
Rhea reactions: deacetylisoipecoside + H2O = secologanin + dopamine (RHEA:21756)
